Pathway: riboflavin biosynthesis
Organism: Bacteroides fragilis (strain YCH46)

Class: Cofactor biosynthesis

Sub-pathway: 2-hydroxy-3-oxobutyl phosphate from D-ribulose 5-phosphate
Step 1 of 1: Riboflavin biosynthesis protein RibBA, gene ribBA (BF0594), UniProt Q64YT3, EC 4.1.99.12, 3.5.4.25
  D-ribulose 5-phosphate = (2S)-2-hydroxy-3-oxobutyl phosphate + formate + H(+) [RHEA:18457]
  GTP + 4 H2O = 2,5-diamino-6-hydroxy-4-(5-phosphoribosylamino)-pyrimidine + formate + 2 phosphate + 3 H(+) [RHEA:23704]
  Cofactors: Mg(2+), Mn(2+), Zn(2+)
  Function: Catalyzes the conversion of D-ribulose 5-phosphate to formate and 3,4-dihydroxy-2-butanone 4-phosphate.
  Function: Catalyzes the conversion of GTP to 2,5-diamino-6-ribosylamino-4(3H)-pyrimidinone 5'-phosphate (DARP), formate and pyrophosphate.
  Evidence for the pathway: by sequence model

Sub-pathway: 5-amino-6-(D-ribitylamino)uracil from GTP
Step 1 of 4: Riboflavin biosynthesis protein RibBA, gene ribBA (BF0594), UniProt Q64YT3, EC 4.1.99.12, 3.5.4.25
  D-ribulose 5-phosphate = (2S)-2-hydroxy-3-oxobutyl phosphate + formate + H(+) [RHEA:18457]
  GTP + 4 H2O = 2,5-diamino-6-hydroxy-4-(5-phosphoribosylamino)-pyrimidine + formate + 2 phosphate + 3 H(+) [RHEA:23704]
  Cofactors: Mg(2+), Mn(2+), Zn(2+)
  Function: Catalyzes the conversion of D-ribulose 5-phosphate to formate and 3,4-dihydroxy-2-butanone 4-phosphate.
  Function: Catalyzes the conversion of GTP to 2,5-diamino-6-ribosylamino-4(3H)-pyrimidinone 5'-phosphate (DARP), formate and pyrophosphate.
  Evidence for the pathway: by sequence model

Sub-pathway: riboflavin from 2-hydroxy-3-oxobutyl phosphate and 5-amino-6-(D-ribitylamino)uracil
Step 1 of 2: 6,7-dimethyl-8-ribityllumazine synthase, gene ribH (BF0956), UniProt Q64XS0, EC 2.5.1.78
  (2S)-2-hydroxy-3-oxobutyl phosphate + 5-amino-6-(D-ribitylamino)uracil = 6,7-dimethyl-8-(1-D-ribityl)lumazine + phosphate + 2 H2O + H(+) [RHEA:26152]
  Function: Catalyzes the formation of 6,7-dimethyl-8-ribityllumazine by condensation of 5-amino-6-(D-ribitylamino)uracil with 3,4-dihydroxy-2-butanone 4-phosphate. This is the penultimate step in the biosynthesis of riboflavin.
  Evidence for the pathway: by sequence model
